rifampicin ortho-naphthoquinone carboxamide (cpd38274) in ModelSEED biochemistry

formula C43H57N4O13, charge -1; SMILES CO[C@@H](/C=C/O[C@@]1(C)Oc2c(C)c(O)c3c(c2C1=O)C(=O)C(/C=N/N1CCN(C)CC1)=C([O-])C3=O)[C@@H](C)[C@@H](OC(C)=O)[C@H](C)[C@H](O)[C@H](C)[C@@H](O)[C@@H](C)/C=C/C=C(/C)C(N)=O; InChIKey ABIUUBSHMGGSQA-OKVYCZLSSA-M

Synonyms: rifampicin para-naphthoquinone carboxamide; rifampin ortho-naphthoquinone carboxamide; rifampin para-naphthoquinone carboxamide

ChEBI 142730, 142731

Formed in:
- NADPH + O2 + Rifampin => H2O + NADP + rifampicin ortho-naphthoquinone carboxamide (rxn54529)
- rifampicin hemiaminal <=> rifampicin ortho-naphthoquinone carboxamide (rxn54531)
- NADH + O2 + Rifampin => H2O + NAD + rifampicin ortho-naphthoquinone carboxamide (rxn54533)